Granisetron
Homo sapiens, Comparative Toxicogenomics Database, MeSH D017829

Interactions in context:
- CYP1A1 protein results in increased metabolism of Granisetron (PMID 30950278)
- CYP3A4 protein affects the metabolism of Granisetron (PMID 15286053)
- Granisetron inhibits the reaction [SLC22A2 protein results in increased uptake of 4-(4-dimethylaminostyryl)-1-methylpyridinium] (PMID 21599003)

Effects on cell and tissue processes:
- Granisetron results in increased apoptotic process, in Fetus, Heart, Cells, Cultured (PMID 25813292)
- [Granisetron co-treated with Tretinoin] results in increased cell death, in Lung, Cell Line, Tumor (PMID 26498558)
- Granisetron affects the reaction [Estramustine affects monoatomic ion transport], in Neuroglia, Cell Line (PMID 12200602)
